EC 2.4.1.115: anthocyanidin 3-O-glucosyltransferase

Other names: 3-GT; UDP-glucose:anthocyanidin/flavonol 3-O-glucosyltransferase; UDP-glucose:anthocyanidin 3-O-D-glucosyltransferase; UDP-glucose:cyanidin-3-O-glucosyltransferase; uridine diphosphoglucose-anthocyanidin 3-O-glucosyltransferase
Class: Transferases (EC 2.-.-.-) > Glycosyltransferases (EC 2.4.-.-) > Hexosyltransferases (EC 2.4.1.-)
Reaction catalysed:
- an anthocyanidin + UDP-alpha-D-glucose + H(+) = an anthocyanidin 3-O-beta-D-glucoside + UDP
Rhea reactions: an anthocyanidin + UDP-alpha-D-glucose + H(+) = an anthocyanidin 3-O-beta-D-glucoside + UDP (RHEA:20093); cyanidin + UDP-alpha-D-glucose = cyanidin 3-O-beta-D-glucoside + UDP + H(+) (RHEA:60100); delphinidin + UDP-alpha-D-glucose = delphinidin 3-O-beta-D-glucoside + UDP (RHEA:61500); pelargonidin + UDP-alpha-D-glucose = pelargonidin 3-O-beta-D-glucoside + UDP (RHEA:61504); peonidin + UDP-alpha-D-glucose = peonidin 3-O-beta-D-glucoside + UDP (RHEA:61508)
Comments:
- The anthocyanidin compounds cyanidin, delphinidin, peonidin and to a lesser extent pelargonidin can act as substrates.
- Does not catalyze glucosylation of the 5-position of cyanidin and does not act on flavanols such as quercetin and kaempferol (cf. EC 2.4.1.91).
- In conjunction with EC 1.14.20.4, it is involved in the conversion of leucoanthocyanidin into anthocyanidin 3-glucoside.
- It may act on the pseudobase precursor of the anthocyanidin rather than on the anthocyanidin itself.
- Formerly EC 2.4.1.233.
Pathways recorded on its proteins:
- Pigment biosynthesis; anthocyanin biosynthesis (17)

Swiss-Prot proteins (17 in 8 organisms):
- Fragaria ananassa (Strawberry) (Fragaria chiloensis x Fragaria virginiana): GT1 (Q66PF5), FGT (Q5UL10)
- Gentiana triflora (Clustered gentian): Q96493
- Hordeum vulgare (Barley): BZ1 (P14726)
- Manihot esculenta (Cassava) (Jatropha manihot): GT1 (Q40284), GT2 (Q40285), GT4 (Q40286), GT5 (Q40287), GT6 (Q40288), GT7 (Q40289)
- Rhododendron delavayi (Rhododendron) (Rhododendron arboreum subsp. delavayi): 3GT1 (P0DO58), 3GT6 (P0DO59)
- Solanum melongena (Eggplant) (Aubergine): GT (Q43641)
- Vitis vinifera (Grape): UFGT (P51094)
- Zea mays (Maize): BZ1 (P16166), BZ1 (P16165), BZ1 (P16167)
